EC 2.7.8.7: holo-[acyl-carrier-protein] synthase (part 2 of 2)

- Levilactobacillus brevis (strain ATCC 367 / BCRC 12310 / CIP 105137 / JCM 1170 / LMG 11437 / NCIMB 947 / NCTC 947) (Lactobacillus brevis): acpS (Q03T07)
- Ligilactobacillus salivarius (strain UCC118) (Lactobacillus salivarius): acpS (Q1WV15)
- Limosilactobacillus fermentum (strain NBRC 3956 / LMG 18251) (Lactobacillus fermentum): acpS (B2GA64)
- Limosilactobacillus reuteri (Lactobacillus reuteri): acpS (Q9FCV3)
- Limosilactobacillus reuteri (strain DSM 20016) (Lactobacillus reuteri): acpS (A5VI50)
- Limosilactobacillus reuteri subsp. reuteri (strain JCM 1112) (Lactobacillus reuteri): acpS (B2G5M8)
- Listeria innocua serovar 6a (strain ATCC BAA-680 / CLIP 11262): acpS (Q92DD0)
- Listeria monocytogenes serotype 4a (strain HCC23): acpS (B8DG74)
- Listeria monocytogenes serotype 4b (strain CLIP80459): acpS (C1L1F5)
- Listeria monocytogenes serotype 4b (strain F2365): acpS (Q721T0)
- Listeria monocytogenes serovar 1/2a (strain ATCC BAA-679 / EGD-e): acpS (Q8Y8L2)
- Listeria welshimeri serovar 6b (strain ATCC 35897 / DSM 20650 / CCUG 15529 / CIP 8149 / NCTC 11857 / SLCC 5334 / V8): acpS (A0AH03)
- Macrococcoides caseolyticum (strain JCSC5402) (Macrococcus caseolyticus): acpS (B9E8C4)
- Magnetococcus marinus (strain ATCC BAA-1437 / JCM 17883 / MC-1): acpS (A0L8S4)
- Maricaulis maris (strain MCS10) (Caulobacter maris): acpS (Q0APC3)
- Maridesulfovibrio salexigens (strain ATCC 14822 / DSM 2638 / NCIMB 8403 / VKM B-1763) (Desulfovibrio salexigens): acpS (C6BV78)
- Marinomonas sp. (strain MWYL1): acpS (A6VUP9)
- Mesorhizobium japonicum (strain LMG 29417 / CECT 9101 / MAFF 303099) (Mesorhizobium loti (strain MAFF 303099)): acpS (Q985A8)
- Methylibium petroleiphilum (strain ATCC BAA-1232 / LMG 22953 / PM1): acpS (A2SDH7)
- Methylobacterium nodulans (strain LMG 21967 / CNCM I-2342 / ORS 2060): acpS (B8IMY6)
- Methylobacterium radiotolerans (strain ATCC 27329 / DSM 1819 / JCM 2831 / NBRC 15690 / NCIMB 10815 / 0-1): acpS (B1LTR5)
- Methylobacterium sp. (strain 4-46): acpS (B0UE20)
- Methylocella silvestris (strain DSM 15510 / CIP 108128 / LMG 27833 / NCIMB 13906 / BL2): acpS (B8EK15)
- Methylorubrum extorquens (strain CM4 / NCIMB 13688) (Methylobacterium extorquens): acpS (B7L2A4)
- Methylorubrum extorquens (strain PA1) (Methylobacterium extorquens): acpS (A9W511)
- Methylorubrum populi (strain ATCC BAA-705 / NCIMB 13946 / BJ001) (Methylobacterium populi): acpS (B1Z872)
- Micrococcus luteus (strain ATCC 4698 / DSM 20030 / JCM 1464 / CCM 169 / CCUG 5858 / IAM 1056 / NBRC 3333 / NCIMB 9278 / NCTC 2665 / VKM Ac-2230) (Micrococcus lysodeikticus): acpS (C5CC21)
- Moorella thermoacetica (strain ATCC 39073 / JCM 9320): acpS (Q2RGI1)
- Mus musculus (Mouse): Aasdhppt (Q9CQF6)
- Mycobacterium bovis (strain ATCC BAA-935 / AF2122/97): acpS (P0A4W9)
- Mycobacterium bovis (strain BCG / Pasteur 1173P2): acpS (A1KLL9)
- Mycobacterium bovis (strain BCG / Tokyo 172 / ATCC 35737 / TMC 1019): acpS (C1AEZ0)
- Mycobacterium leprae (strain Br4923): acpS (B8ZR72)
- Mycobacterium leprae (strain TN): acpS (Q9X7E3)
- Mycobacterium marinum (strain ATCC BAA-535 / M): acpS (B2HPL7)
- Mycobacterium sp. (strain JLS): acpS (A3Q2R0)
- Mycobacterium sp. (strain KMS): acpS (A1UJA6)
- Mycobacterium sp. (strain MCS): acpS (Q1B5T0)
- Mycobacterium tuberculosis (strain ATCC 25177 / H37Ra): acpS (A5U5M1)
- Mycobacterium tuberculosis (strain ATCC 25618 / H37Rv): acpS (P9WQD3), pptT (O33336)
- Mycobacterium tuberculosis (strain CDC 1551 / Oshkosh): acpS (P9WQD2)
- Mycobacterium ulcerans (strain Agy99): acpS (A0PU93)
- Mycolicibacterium paratuberculosis (strain ATCC BAA-968 / K-10) (Mycobacterium paratuberculosis): acpS (Q73XH8)
- Mycolicibacterium smegmatis (strain ATCC 700084 / mc(2)155) (Mycobacterium smegmatis): acpS (A0R1H6)
- Mycoplasma capricolum subsp. capricolum (strain California kid / ATCC 27343 / NCTC 10154): acpS (Q2SS83)
- Mycoplasma mobile (strain ATCC 43663 / 163K / NCTC 11711) (Mesomycoplasma mobile): acpS (Q6KHG5)
- Mycoplasma mycoides subsp. mycoides SC (strain CCUG 32753 / NCTC 10114 / PG1): acpS (Q6MT35)
- Mycoplasmoides gallisepticum (strain R(low / passage 15 / clone 2)) (Mycoplasma gallisepticum): acpS (Q7NB74)
- Mycoplasmoides genitalium (strain ATCC 33530 / DSM 19775 / NCTC 10195 / G37) (Mycoplasma genitalium): acpS (Q9ZB79)
- Mycoplasmoides pneumoniae (strain ATCC 29342 / M129 / Subtype 1) (Mycoplasma pneumoniae): acpS (P75480)
- Mycoplasmopsis pulmonis (strain UAB CTIP) (Mycoplasma pulmonis): acpS (Q98R97)
- Myxococcus xanthus (strain DK1622): acpS (Q1D4A0)
- Natranaerobius thermophilus (strain ATCC BAA-1301 / DSM 18059 / JW/NM-WN-LF): acpS (B2A4X6)
- Nautilia profundicola (strain ATCC BAA-1463 / DSM 18972 / AmH): acpS (B9L9S0)
- Neisseria gonorrhoeae (strain ATCC 700825 / FA 1090): acpS (Q5F6P2)
- Neisseria gonorrhoeae (strain NCCP11945): acpS (B4RQ92)
- Neisseria meningitidis serogroup A / serotype 4A (strain DSM 15465 / Z2491): acpS (Q9RQW2)
- Neisseria meningitidis serogroup B (strain ATCC BAA-335 / MC58): acpS (P0A0Q5)
- Neisseria meningitidis serogroup C: acpS (P0A0Q6)
- Neisseria meningitidis serogroup C (strain 053442): acpS (A9M273)
- Neisseria meningitidis serogroup C / serotype 2a (strain ATCC 700532 / DSM 15464 / FAM18): acpS (A1KVH5)
- Nitratidesulfovibrio vulgaris (strain ATCC 29579 / DSM 644 / CCUG 34227 / NCIMB 8303 / VKM B-1760 / Hildenborough) (Desulfovibrio vulgaris): acpS (Q72AT2)
- Nitratidesulfovibrio vulgaris (strain DP4) (Desulfovibrio vulgaris): acpS (A1VCV8)
- Nitratidesulfovibrio vulgaris (strain DSM 19637 / Miyazaki F) (Desulfovibrio vulgaris): acpS (B8DPF0)
- Nitratiruptor sp. (strain SB155-2): acpS (A6Q3W1)
- Nitrobacter hamburgensis (strain DSM 10229 / NCIMB 13809 / X14): acpS (Q1QL52)
- Nitrobacter winogradskyi (strain ATCC 25391 / DSM 10237 / CIP 104748 / NCIMB 11846 / Nb-255): acpS (Q3SRB1)
- Nitrosococcus oceani (strain ATCC 19707 / BCRC 17464 / JCM 30415 / NCIMB 11848 / C-107): acpS (Q3JCY7)
- Nitrosomonas europaea (strain ATCC 19718 / CIP 103999 / KCTC 2705 / NBRC 14298): acpS (Q820I1)
- Nitrosomonas eutropha (strain DSM 101675 / C91 / Nm57): acpS (Q0AF73)
- Nitrosospira multiformis (strain ATCC 25196 / NCIMB 11849 / C 71): acpS (Q2Y864)
- Nocardia farcinica (strain IFM 10152): acpS (Q5Z0D8)
- Nocardia iowensis: npt (A1YCA5)
- Nocardioides sp. (strain ATCC BAA-499 / JS614): acpS (A1SF35)
- Oceanobacillus iheyensis (strain DSM 14371 / CIP 107618 / JCM 11309 / KCTC 3954 / HTE831): acpS (Q8ESK9)
- Oenococcus oeni (strain ATCC BAA-331 / PSU-1): acpS (Q04DI0)
- Oleidesulfovibrio alaskensis (strain ATCC BAA-1058 / DSM 17464 / G20) (Desulfovibrio alaskensis): acpS (Q30ZQ5)
- Onion yellows phytoplasma (strain OY-M): acpS (Q6YQD4)
- Orientia tsutsugamushi (strain Boryong) (Rickettsia tsutsugamushi): acpS (A5CDM0)
- Orientia tsutsugamushi (strain Ikeda) (Rickettsia tsutsugamushi): acpS (B3CQ27)
- Paenarthrobacter aurescens (strain TC1): acpS (A1R8P6)
- Paraburkholderia phymatum (strain DSM 17167 / CIP 108236 / LMG 21445 / STM815) (Burkholderia phymatum): acpS (B2JFK6)
- Paraburkholderia phytofirmans (strain DSM 17436 / LMG 22146 / PsJN) (Burkholderia phytofirmans): acpS (B2SZV1)
- Paracoccus denitrificans (strain Pd 1222): acpS (A1AZ41)
- Paramagnetospirillum magneticum (strain ATCC 700264 / AMB-1) (Magnetospirillum magneticum): acpS (Q2W515)
- Parvibaculum lavamentivorans (strain DS-1 / DSM 13023 / NCIMB 13966): acpS (A7HX46)
- Paxillus involutus (Brown roll-rim) (Agaricus involutus): pptA (A0A0S1RVB0)
- Pectobacterium atrosepticum (strain SCRI 1043 / ATCC BAA-672) (Erwinia carotovora subsp. atroseptica): acpS (Q6D222)
- Pectobacterium carotovorum subsp. carotovorum (strain PC1): acpS (C6DBM7)
- Pediococcus pentosaceus (strain ATCC 25745 / CCUG 21536 / LMG 10740 / 183-1w): acpS (Q03DZ1)
- Pelagibacter ubique (strain HTCC1062): acpS (Q4FLS7)
- Pelobacter propionicus (strain DSM 2379 / NBRC 103807 / OttBd1): acpS (A1AR95)
- Pelodictyon phaeoclathratiforme (strain DSM 5477 / BU-1): acpS (B4SFE8)
- Petrotoga mobilis (strain DSM 10674 / SJ95): acpS (A9BJX6)
- Phenylobacterium zucineum (strain HLK1): acpS (B4RCU9)
- Photobacterium profundum (strain SS9): acpS (Q6LMS5)
- Photorhabdus laumondii subsp. laumondii (strain DSM 15139 / CIP 105565 / TT01) (Photorhabdus luminescens subsp. laumondii): acpS (Q7N1X9)
- Polaromonas naphthalenivorans (strain CJ2): acpS (A1VRS8)
- Polaromonas sp. (strain JS666 / ATCC BAA-500): acpS (Q126K7)
- Polynucleobacter asymbioticus (strain DSM 18221 / CIP 109841 / QLW-P1DMWA-1) (Polynucleobacter necessarius subsp. asymbioticus): acpS (A4SVW6)
- Polynucleobacter necessarius subsp. necessarius (strain STIR1): acpS (B1XTL7)
- Pongo abelii (Sumatran orangutan) (Pongo pygmaeus abelii): AASDHPPT (Q5NVE1)
- Protochlamydia amoebophila (strain UWE25): acpS (Q6MAG4)
- Pseudarthrobacter chlorophenolicus (strain ATCC 700700 / DSM 12829 / CIP 107037 / JCM 12360 / KCTC 9906 / NCIMB 13794 / A6) (Arthrobacter chlorophenolicus): acpS (B8HCG9)
- Pseudoalteromonas atlantica (strain T6c / ATCC BAA-1087): acpS (Q15PH8)
- Ralstonia nicotianae (strain ATCC BAA-1114 / GMI1000) (Ralstonia solanacearum): acpS (Q8Y0H7)
- Rattus norvegicus (Rat): Aasdhppt (B2RYJ4)
- Renibacterium salmoninarum (strain ATCC 33209 / DSM 20767 / JCM 11484 / NBRC 15589 / NCIMB 2235): acpS (A9WMF1)
- Rhizobium etli (strain ATCC 51251 / DSM 11541 / JCM 21823 / NBRC 15573 / CFN 42): acpS (Q2KAE5)
- Rhizobium etli (strain CIAT 652): acpS (B3PUN6)
- Rhizobium johnstonii (strain DSM 114642 / LMG 32736 / 3841) (Rhizobium leguminosarum bv. viciae): acpS (Q1MJ56)
- Rhizobium leguminosarum bv. trifolii (strain WSM2304): acpS (B5ZW71)
- Rhizobium meliloti (strain 1021) (Ensifer meliloti) (Sinorhizobium meliloti): acpS (Q92R49)
- Rhizobium rhizogenes (strain K84 / ATCC BAA-868) (Agrobacterium radiobacter): acpS (B9JC71)
- Rhizorhabdus wittichii (strain DSM 6014 / CCUG 31198 / JCM 15750 / NBRC 105917 / EY 4224 / RW1) (Sphingomonas wittichii): acpS (A5VD51)
- Rhodopirellula baltica (strain DSM 10527 / NCIMB 13988 / SH1): acpS (Q7UQA5)
- Rhodopseudomonas palustris (strain ATCC BAA-98 / CGA009): acpS (Q6N6C3)
- Rhodopseudomonas palustris (strain BisA53): acpS (Q07M73)
- Rhodopseudomonas palustris (strain BisB18): acpS (Q214J8)
- Rhodopseudomonas palustris (strain BisB5): acpS (Q136W1)
- Rhodopseudomonas palustris (strain HaA2): acpS (Q2IWU7)
- Rhodopseudomonas palustris (strain TIE-1): acpS (B3QJH2)
- Rhodospirillum centenum (strain ATCC 51521 / SW): acpS (B6IN03)
- Rickettsia africae (strain ESF-5): acpS (C3PP12)
- Rickettsia akari (strain Hartford): acpS (A8GP44)
- Rickettsia bellii (strain OSU 85-389): acpS (A8GW65)
- Rickettsia bellii (strain RML369-C): acpS (Q1RHU1)
- Rickettsia canadensis (strain McKiel): acpS (A8EYA8)
- Rickettsia conorii (strain ATCC VR-613 / Malish 7): acpS (Q92H90)
- Rickettsia felis (strain ATCC VR-1525 / URRWXCal2) (Rickettsia azadi): acpS (Q4UKX9)
- Rickettsia massiliae (strain Mtu5): acpS (A8F257)
- Rickettsia peacockii (strain Rustic): acpS (C4K1J2)
- Rickettsia prowazekii (strain Madrid E): acpS (Q9ZCX5)
- Rickettsia rickettsii (strain Iowa): acpS (B0BYC4)
- Rickettsia rickettsii (strain Sheila Smith): acpS (A8GSU8)
- Rickettsia typhi (strain ATCC VR-144 / Wilmington): acpS (Q68WF9)
- Roseiflexus castenholzii (strain DSM 13941 / HLO8): acpS (A7NPN5)
- Roseiflexus sp. (strain RS-1): acpS (A5US51)
- Roseobacter denitrificans (strain ATCC 33942 / OCh 114) (Erythrobacter sp. (strain OCh 114)) (Roseobacter denitrificans): acpS (Q16AI8)
- Ruegeria pomeroyi (strain ATCC 700808 / DSM 15171 / DSS-3) (Silicibacter pomeroyi): acpS (Q5LNK3)
- Ruegeria sp. (strain TM1040) (Silicibacter sp.): acpS (Q1GDH3)
- Ruminiclostridium cellulolyticum (strain ATCC 35319 / DSM 5812 / JCM 6584 / H10) (Clostridium cellulolyticum): acpS (B8I3U1)
- Ruthia magnifica subsp. Calyptogena magnifica: acpS (A1AWQ3)
- Saccharomyces cerevisiae (strain ATCC 204508 / S288c) (Baker's yeast): LYS5 (P50113), PPT2 (Q12036)
- Saccharopolyspora erythraea (strain ATCC 11635 / DSM 40517 / JCM 4748 / NBRC 13426 / NCIMB 8594 / NRRL 2338): acpS (A4FPF7)
- Salinispora arenicola (strain CNS-205): acpS (A8M4B5)
- Salinispora tropica (strain ATCC BAA-916 / DSM 44818 / JCM 13857 / NBRC 105044 / CNB-440): acpS (A4XBI2)
- Salmonella agona (strain SL483): acpS (B5F1F7)
- Salmonella arizonae (strain ATCC BAA-731 / CDC346-86 / RSK2980): acpS (A9MGY0)
- Salmonella choleraesuis (strain SC-B67): acpS (Q57LD4)
- Salmonella dublin (strain CT_02021853): acpS (B5FRC1)
- Salmonella enteritidis PT4 (strain P125109): acpS (B5QTU4)
- Salmonella gallinarum (strain 287/91 / NCTC 13346): acpS (B5RD45)
- Salmonella heidelberg (strain SL476): acpS (B4TE11)
- Salmonella newport (strain SL254): acpS (B4T1F4)
- Salmonella paratyphi A (strain AKU_12601): acpS (B5BAT4)
- Salmonella paratyphi A (strain ATCC 9150 / SARB42): acpS (Q5PIJ4)
- Salmonella paratyphi B (strain ATCC BAA-1250 / SPB7): acpS (A9N1T5)
- Salmonella paratyphi C (strain RKS4594): acpS (C0PYH1)
- Salmonella schwarzengrund (strain CVM19633): acpS (B4TS10)
- Salmonella typhi: acpS (P63467), acpT (Q8Z259)
- Salmonella typhimurium (strain LT2 / SGSC1412 / ATCC 700720): acpS (P63466), acpT (Q8ZLE2)
- Schizosaccharomyces pombe (strain 972 / ATCC 24843) (Fission yeast): new8 (G2TRL9), lys7 (Q10474)
- Serratia proteamaculans (strain 568): acpS (A8GI21)
- Shewanella amazonensis (strain ATCC BAA-1098 / SB2B): acpS (A1S3Y5)
- Shewanella baltica (strain OS155 / ATCC BAA-1091): acpS (A3D1W0)
- Shewanella baltica (strain OS185): acpS (A6WKR1)
- Shewanella baltica (strain OS195): acpS (A9L5P0)
- Shewanella baltica (strain OS223): acpS (B8EBP8)
- Shewanella denitrificans (strain OS217 / ATCC BAA-1090 / DSM 15013): acpS (Q12KI5)
- Shewanella frigidimarina (strain NCIMB 400): acpS (Q07Z00)
- Shewanella halifaxensis (strain HAW-EB4): acpS (B0TIW1)
- Shewanella loihica (strain ATCC BAA-1088 / PV-4): acpS (A3QBT1)
- Shewanella oneidensis (strain ATCC 700550 / JCM 31522 / CIP 106686 / LMG 19005 / NCIMB 14063 / MR-1): acpS (Q8EH77)
- Shewanella pealeana (strain ATCC 700345 / ANG-SQ1): acpS (A8H1D1)
- Shewanella piezotolerans (strain WP3 / JCM 13877): acpS (B8CQJ1)
- Shewanella putrefaciens (strain CN-32 / ATCC BAA-453): acpS (A4Y4K8)
- Shewanella sediminis (strain HAW-EB3): acpS (A8FSE0)
- Shewanella sp. (strain ANA-3): acpS (A0KZM8)
- Shewanella sp. (strain MR-4): acpS (Q0HGA2)
- Shewanella sp. (strain MR-7): acpS (Q0HSJ5)
- Shewanella sp. (strain W3-18-1): acpS (A1RMC3)
- Shewanella woodyi (strain ATCC 51908 / MS32): acpS (B1KI61)
- Shigella boydii serotype 18 (strain CDC 3083-94 / BS512): acpS (B2TXX6)
- Shigella boydii serotype 4 (strain Sb227): acpS (Q31XS4)
- Shigella dysenteriae serotype 1 (strain Sd197): acpS (Q32CV8)
- Shigella flexneri: acpS (Q83K24)
- Shigella flexneri serotype 5b (strain 8401): acpS (Q0T1U2)
- Shigella sonnei (strain Ss046): acpS (Q3YYV3)
- Shouchella clausii (strain KSM-K16) (Alkalihalobacillus clausii): acpS (Q5WJW1)
- Sinorhizobium fredii (strain NBRC 101917 / NGR234): acpS (C3M8S2)
- Sinorhizobium medicae (strain WSM419) (Ensifer medicae): acpS (A6U7A6)
- Sodalis glossinidius (strain morsitans): acpS (Q2NS17)
- Solibacter usitatus (strain Ellin6076): acpS (Q01RT7)
- Solidesulfovibrio magneticus (strain ATCC 700980 / DSM 13731 / RS-1) (Desulfovibrio magneticus): acpS (C4XGU1)
- Sphingopyxis alaskensis (strain DSM 13593 / LMG 18877 / RB2256) (Sphingomonas alaskensis): acpS (Q1GT99)
- Staphylococcus aureus (strain COL): acpS (Q5HED0)
- Staphylococcus aureus (strain JH1): acpS (A6U3F7)
- Staphylococcus aureus (strain JH9): acpS (A5IUL7)
- Staphylococcus aureus (strain MRSA252): acpS (Q6GF02)
- Staphylococcus aureus (strain MSSA476): acpS (Q6G7N8)
- Staphylococcus aureus (strain MW2): acpS (P63470)
- Staphylococcus aureus (strain Mu3 / ATCC 700698): acpS (A7X4P8)
- Staphylococcus aureus (strain Mu50 / ATCC 700699): acpS (P63468)
- Staphylococcus aureus (strain N315): acpS (P63469)
- Staphylococcus aureus (strain NCTC 8325 / PS 47): acpS (Q9ZAH6)
- Staphylococcus aureus (strain Newman): acpS (A6QIR6)
- Staphylococcus aureus (strain USA300 / TCH1516): acpS (A8Z4X4)
- Staphylococcus aureus (strain USA300): acpS (Q2FF54)
- Staphylococcus aureus (strain bovine RF122 / ET3-1): acpS (Q2YUI2)
- Staphylococcus carnosus (strain TM300): acpS (B9DMJ0)
- Staphylococcus epidermidis (strain ATCC 12228 / FDA PCI 1200): acpS (Q8CNK6)
- Staphylococcus epidermidis (strain ATCC 35984 / DSM 28319 / BCRC 17069 / CCUG 31568 / BM 3577 / RP62A): acpS (Q5HME4)
- Staphylococcus haemolyticus (strain JCSC1435): acpS (Q4L7V6)
- Staphylococcus saprophyticus subsp. saprophyticus (strain ATCC 15305 / DSM 20229 / NCIMB 8711 / NCTC 7292 / S-41): acpS (Q49Z25)
- Streptococcus agalactiae serotype III (strain NEM316): acpS (P63471)
- Streptococcus agalactiae serotype Ia (strain ATCC 27591 / A909 / CDC SS700): acpS (Q3JZK4)
- Streptococcus agalactiae serotype V (strain ATCC BAA-611 / 2603 V/R): acpS (P63472)
- Streptococcus equi subsp. equi (strain 4047): acpS (C0M6I4)
- Streptococcus equi subsp. zooepidemicus (strain H70): acpS (C0MEB8)
- Streptococcus equi subsp. zooepidemicus (strain MGCS10565): acpS (B4U177)
- Streptococcus mutans serotype c (strain ATCC 700610 / UA159): acpS (Q8DSF3)
- Streptococcus pneumoniae (strain 70585): acpS (C1C8T7)
- Streptococcus pneumoniae (strain ATCC 700669 / Spain 23F-1): acpS (B8ZMG2)
- Streptococcus pneumoniae (strain ATCC BAA-255 / R6): acpS (P0A2W7)
- Streptococcus pneumoniae (strain Hungary19A-6): acpS (B1I756)
- Streptococcus pneumoniae (strain JJA): acpS (C1CFR8)
- Streptococcus pneumoniae (strain P1031): acpS (C1CM35)
- Streptococcus pneumoniae (strain Taiwan19F-14): acpS (C1CSW0)
- Streptococcus pneumoniae serotype 19F (strain G54): acpS (B5E746)
- Streptococcus pneumoniae serotype 2 (strain D39 / NCTC 7466): acpS (Q04J73)
- Streptococcus pneumoniae serotype 4 (strain ATCC BAA-334 / TIGR4): acpS (P0A2W6)
- Streptococcus pyogenes serotype M1: acpS (Q99Y97)
- Streptococcus pyogenes serotype M12 (strain MGAS2096): acpS (Q1JA49)
- Streptococcus pyogenes serotype M12 (strain MGAS9429): acpS (Q1JK99)
- Streptococcus pyogenes serotype M18 (strain MGAS8232): acpS (P63474)
- Streptococcus pyogenes serotype M2 (strain MGAS10270): acpS (Q1JF93)
- Streptococcus pyogenes serotype M28 (strain MGAS6180): acpS (Q48RM7)
- Streptococcus pyogenes serotype M3 (strain ATCC BAA-595 / MGAS315): acpS (P0CZ50)
- Streptococcus pyogenes serotype M3 (strain SSI-1): acpS (P0CZ51)
- Streptococcus pyogenes serotype M4 (strain MGAS10750): acpS (Q1J544)
- Streptococcus pyogenes serotype M49 (strain NZ131): acpS (B5XI22)
- Streptococcus pyogenes serotype M5 (strain Manfredo): acpS (A2RCT2)
- Streptococcus pyogenes serotype M6 (strain ATCC BAA-946 / MGAS10394): acpS (Q5XAA3)
- Streptococcus sanguinis (strain SK36): acpS (A3CLD6)
- Streptococcus suis (strain 05ZYH33): acpS (A4VXE0)
- Streptococcus suis (strain 98HAH33): acpS (A4W3N6)
- Streptococcus thermophilus (strain ATCC BAA-250 / LMG 18311): acpS (Q5M2S6)
- Streptococcus thermophilus (strain ATCC BAA-491 / LMD-9): acpS (Q03IX7)
- Streptococcus thermophilus (strain CNRZ 1066): acpS (Q5LY70)
- Streptococcus uberis (strain ATCC BAA-854 / 0140J): acpS (B9DVI4)
- Streptomyces avermitilis (strain ATCC 31267 / DSM 46492 / JCM 5070 / NBRC 14893 / NCIMB 12804 / NRRL 8165 / MA-4680): acpS (Q82DL2)
- Streptomyces coelicolor (strain ATCC BAA-471 / A3(2) / M145): acpS (O86785)
- Streptomyces griseus subsp. griseus (strain JCM 4626 / CBS 651.72 / NBRC 13350 / KCC S-0626 / ISP 5235): acpS (B1W3W2)
- Streptomyces mobaraensis (Streptoverticillium mobaraense): svp (Q9F0Q6)
- Sulfurimonas denitrificans (strain ATCC 33889 / DSM 1251) (Thiomicrospira denitrificans (strain ATCC 33889 / DSM 1251)): acpS (Q30SB4)
- Sulfurovum sp. (strain NBC37-1): acpS (A6Q7U5)
- Symbiobacterium thermophilum (strain DSM 24528 / JCM 14929 / IAM 14863 / T): acpS (Q67K77)
- Syntrophotalea carbinolica (strain DSM 2380 / NBRC 103641 / GraBd1) (Pelobacter carbinolicus): acpS (Q3A5V3)
- Syntrophus aciditrophicus (strain SB): acpS (Q2LTJ7)
- Thermoanaerobacter pseudethanolicus (strain ATCC 33223 / 39E) (Clostridium thermohydrosulfuricum): acpS (B0KD52)
- Thermoanaerobacter sp. (strain X514): acpS (B0K5Y6)
- Thermodesulfovibrio yellowstonii (strain ATCC 51303 / DSM 11347 / YP87): acpS (B5YJG8)
- Thermotoga maritima (strain ATCC 43589 / DSM 3109 / JCM 10099 / NBRC 100826 / MSB8): acpS (Q9WZF6)
- Thermus thermophilus (strain ATCC 27634 / DSM 579 / HB8): acpS (Q5SII1)
- Thermus thermophilus (strain ATCC BAA-163 / DSM 7039 / HB27): acpS (Q72IV9)
- Thiobacillus denitrificans (strain ATCC 25259 / T1): acpS (Q3SKU1)
- Thraustochytrium sp. (strain ATCC 26185 / S-3): PPTase (A0A1B3PEJ0)
- Treponema denticola (strain ATCC 35405 / DSM 14222 / CIP 103919 / JCM 8153 / KCTC 15104): acpS (Q73LF7)
- Treponema pallidum (strain DSM 117211 / Nichols): acpS (O83800)
- Treponema pallidum subsp. pallidum (strain SS14): acpS (B2S466)
- Trichlorobacter lovleyi (strain ATCC BAA-1151 / DSM 17278 / SZ) (Geobacter lovleyi): acpS (B3E694)
- Ureaplasma parvum serovar 3 (strain ATCC 27815 / 27 / NCTC 11736): acpS (B1AJ32)
- Ureaplasma parvum serovar 3 (strain ATCC 700970): acpS (Q9PQ97)
- Variovorax paradoxus (strain S110): acpS (C5CSF9)
- Verminephrobacter eiseniae (strain EF01-2): acpS (A1WKY6)
- Vesicomyosocius okutanii subsp. Calyptogena okutanii (strain HA): acpS (A5CWJ8)
- Vibrio atlanticus (strain LGP32) (Vibrio splendidus (strain Mel32)): acpS (B7VK75)
- Vibrio campbellii (strain ATCC BAA-1116): acpS (A7MZA4)
- Vibrio cholerae serotype O1 (strain ATCC 39315 / El Tor Inaba N16961): acpS (Q9KPB6)
- Vibrio cholerae serotype O1 (strain ATCC 39541 / Classical Ogawa 395 / O395): acpS (A5F5H4)
- Vibrio cholerae serotype O1 (strain M66-2): acpS (C3LR00)
- Vibrio parahaemolyticus serotype O3:K6 (strain RIMD 2210633): acpS (Q87LP3)
- Vibrio vulnificus (strain CMCP6): acpS (Q8DC72)
- Vibrio vulnificus (strain YJ016): acpS (Q7MHP2)
- Wigglesworthia glossinidia brevipalpis: acpS (Q8D303)
- Wolbachia pipientis subsp. Culex pipiens (strain wPip): acpS (B3CL63)
- Wolbachia pipientis wMel: acpS (Q73GW5)
- Wolbachia sp. subsp. Brugia malayi (strain TRS): acpS (Q5GTK4)
- Wolbachia sp. subsp. Drosophila simulans (strain wRi): acpS (C0R3N6)
- Wolinella succinogenes (strain ATCC 29543 / DSM 1740 / CCUG 13145 / JCM 31913 / LMG 7466 / NCTC 11488 / FDC 602W) (Vibrio succinogenes): acpS (Q7M803)
- Xanthobacter versatilis: acpS (A7IM60)
- Xenopus laevis (African clawed frog): aasdhppt (Q6DJH2)
- Yersinia enterocolitica serotype O:8 / biotype 1B (strain NCTC 13174 / 8081): acpS (A1JKK7)
- Yersinia pestis: acpS (Q8ZCP5)
- Yersinia pestis (strain Pestoides F): acpS (A4TKX4)
- Yersinia pestis bv. Antiqua (strain Angola): acpS (A9R406)
- Yersinia pestis bv. Antiqua (strain Antiqua): acpS (Q1C5D9)
- Yersinia pestis bv. Antiqua (strain Nepal516): acpS (Q1CKE0)
- Yersinia pseudotuberculosis serotype I (strain IP32953): acpS (Q667V4)
- Yersinia pseudotuberculosis serotype IB (strain PB1/+): acpS (B2KA43)
- Yersinia pseudotuberculosis serotype O:1b (strain IP 31758): acpS (A7FFU3)
- Yersinia pseudotuberculosis serotype O:3 (strain YPIII): acpS (B1JRD1)
- Zymomonas mobilis subsp. mobilis (strain ATCC 31821 / ZM4 / CP4): acpS (Q5NLS7)
